1-16:0-2-18:2-phosphatidylinositol (cpd25171) in ModelSEED biochemistry

formula C43H78O13P, charge -1, mass 834.0; SMILES CCCCC/C=C\C/C=C\CCCCCCCC(=O)O[C@H](COC(=O)CCCCCCCCCCCCCCC)COP(=O)([O-])O[C@@H]1[C@H](O)[C@H](O)[C@@H](O)[C@H](O)[C@H]1O; InChIKey BSNJSZUDOMPYIR-CUKLWHKZSA-M

Synonyms: (2R)-3-(hexadecanoyloxy)-2-[(9Z,12Z)-octadeca-9,12-dienoyloxy]propyl (1S,2R,3R,4S,5S,6R)-2,3,4,5,6-pentahydroxycyclohexyl phosphate; 1-hexadecanoyl-2-(9Z,12Z-octadecadienoyl)-sn-glycero-3-phospho-(1'-myo-inositol); 1-hexadecanoyl-2-(9Z,12Z-octadecadienoyl)-sn-glycero-3-phospho-(1D-myo-inositol); 1-hexadecanoyl-2-linoleoyl-sn-glycero-3-phospho-D-myo-inositol(1-); 1-palmitoyl-2-linoleoyl-GPI; 1-palmitoyl-2-linoleoyl-GPI (16:0/18:2); 1-palmitoyl-2-linoleoyl-sn-glycero-3-phospho-D-myo-inositol(1-); 16:0-18:2-PI

MetaCyc CPD-8321; ChEBI 72838

Formed in:
- H2O [inside] + ATP [inside] + 1-16:0-2-18:2-phosphatidylinositol [inside] => ADP [inside] + Phosphate [inside] + H+ [inside] + 1-16:0-2-18:2-phosphatidylinositol [outside] (rxn18258, EC 3.6.3.1)
- Linoleoyl-CoA + 1-16:0-2-lysophosphatidylinositol <=> CoA + 1-16:0-2-18:2-phosphatidylinositol (rxn50437)